Staphylococcus aureus N315 (BioModels MODEL2007150001): Propanoate metabolism
Organism: Staphylococcus aureus
11 reactions and 17 genes.
The model assigns no subsystems; reactions are grouped by the KEGG pathway of their KEGG reaction, so a group may be only a fragment of its pathway.

reaction | equation | compartment | EC | gene rule | PMID
2-Hydroxybutyrate:NAD+ oxidoreductase | 2-Hydroxybutanoic acid + NAD+ <-> 2-Oxobutanoate + NADH + H+ | cytosol | 1.1.1.27 | SA0232 or SA2395 | -
Acetyl-CoA:formate C-acetyltransferase | 2-Oxobutanoate + CoA <-> Propanoyl-CoA + Formate | cytosol | 2.3.1.54 | SA0218 | -
acetyl-CoA:phosphate acetyltransferase | Propanoyl-CoA + Orthophosphate <-> Propanoyl phosphate + CoA | cytosol | 2.3.1.8, 2.3.1.222 | SA0545 | -
ATP:acetate phosphotransferase | ATP + Propanoate <-> ADP + Propanoyl phosphate | cytosol | 2.7.2.1, 2.7.2.15 | SA1533 | -
Propinol adenylate:CoA ligase (AMP-forming) | Propionyladenylate + CoA <-> AMP + Propanoyl-CoA | cytosol | 6.2.1.1, 6.2.1.17 | SA1554 or SA2402 | -
Acetyl-CoA:acetyl-CoA C-acetyltransferase | 2 Acetyl-CoA <-> CoA + Acetoacetyl-CoA | cytosol | 2.3.1.9, 2.3.1.16 | SA0342 or SA0534 or SA0223 | -
3-Aminopropanoate:2-oxoglutarate aminotransferase | beta-Alanine + 2-Oxoglutarate <-> 3-Oxopropanoate + L-Glutamate | cytosol | 2.6.1.19, 2.6.1.55 | SA2397 | -
3-Hydroxypropionyl-CoA hydro-lyase | 3-Hydroxypropionyl-CoA <-> Propenoyl-CoA + H2O | cytosol | 4.2.1.17, 4.2.1.116, 4.2.1.- | - | -
Propanoate:CoA ligase (AMP-forming) | ATP + Propanoate <-> Diphosphate + Propionyladenylate | cytosol | 6.2.1.1, 6.2.1.17 | SA1554 or SA2402 | -
Succinate:CoA ligase (ADP-forming) | ATP + Succinate + CoA <-> ADP + Orthophosphate + Succinyl-CoA | cytosol | 6.2.1.5 | SA1088 or SA1089 | -
Acetyl-CoA:carbon-dioxide ligase (ADP-forming) | ATP + Acetyl-CoA + HCO3- <-> ADP + Orthophosphate + Malonyl-CoA | cytosol | 6.4.1.2 | SA1357 or SA1434 or SA1522 or SA1523 | -

Genes: SA0232, SA2395, SA0342, SA0534, SA0223, SA0218, SA0545, SA2397, SA1533, SA1554, SA2402, SA1088, SA1089, SA1357, SA1434, SA1522, SA1523